Pathway: UDP-alpha-D-glucuronate biosynthesis
Organism: Mus musculus (Mouse)

Class: Nucleotide-sugar biosynthesis

Sub-pathway: UDP-alpha-D-glucuronate from UDP-alpha-D-glucose
Step 1 of 1: UDP-glucose 6-dehydrogenase, gene Ugdh, UniProt O70475, EC 1.1.1.22
  UDP-alpha-D-glucose + 2 NAD(+) + H2O = UDP-alpha-D-glucuronate + 2 NADH + 3 H(+) [RHEA:23596] PMID:9737970
  Regulation: UDP-alpha-D-xylose (UDX) acts as a feedback inhibitor (PubMed:9737970). It binds at the same site as the substrate, but functions as allosteric inhibitor by triggering a conformation change that disrupts the active hexameric ring structure and gives rise to an inactive, horseshoe-shaped hexamer (By similarity).
  Evidence for the pathway: experimental (PMID:9737970)
